Pathway figure: Immature and mature neutrophils have different metabolic requirements
Paper: Mitochondria as central hub of the immune system. Cristiane Naffah de Souza Breda, et al. Redox Biol. 2019 Sep;26:101255. PMC6598836, F1

Caption: Immature and mature neutrophils have different metabolic requirements. A. In the presence of normal glucose levels, immature neutrophils undergo autophagy to a proper maturation through FAO associated with OXPHOS. In the same way, during a low glucose levels context (tumoral environment), immature neutrophils prioritize FAO associated with OXPHOS to increase NADPH levels and consequently oxidants production. Excess of oxidants leads to T cell inhibition, contributing to tumor growth. B. Mature neutrophils prioritize aerobic glycolysis and generate NADPH from PPP. NADPH is the Nox2 substrate to produce oxidants inside the phagosome and crucial to eliminate phagocyted pathogens. Oxidants from Nox2 are also important to NETs formation from genomic DNA while mtROS are important to mitochondrial NETs production. Intracellular Ca2+ levels stimulate mitochondrial ATP production by the mTOR pathway. The ATP acts in an autocrine way by binding the P2Y2 receptors in the neutrophils stimulating intracellular Ca2+ mobilization and chemotaxis. Mitochondrial fission also contributes to neutrophil chemotaxis.
